MNXR171408: reaction in the MetaNetX namespace

Reaction: 2,6-dimethylheptanoyl-CoA (MNXM1104111) + H2O (WATER) = H(+) (MNXM1) + CoA (MNXM727276) + 2,6-dimethylheptanoate (MNXM747264)
Mass and charge balanced.
Compounds:
- 2,6-dimethylheptanoyl-CoA (MNXM1104111; chebi:84847), C30H48N7O17P3S, charge -4, SMILES CC(C)CCCC(C)C(=O)SCCNC(=O)CCNC(=O)[C@H](O)C(C)(C)COP(=O)([O-])OP(=O)([O-])OC[C@H]1O[C@@H](N2C=NC3=C2N=CN=C3N)[C@H](O)[C@@H]1OP(=O)([O-])[O-]
- H2O (WATER; mnx:WATER), H2O, charge 0, SMILES [H]O[H]
- H(+) (MNXM1; mnx:PROTON), H, charge 1, SMILES [H+]
- CoA (MNXM727276; chebi:57287), C21H32N7O16P3S, charge -4, SMILES CC(C)(COP(=O)([O-])OP(=O)([O-])OC[C@H]1O[C@@H](N2C=NC3=C2N=CN=C3N)[C@H](O)[C@@H]1OP(=O)([O-])[O-])[C@@H](O)C(=O)NCCC(=O)NCCS
- 2,6-dimethylheptanoate (MNXM747264; chebi:143533), C9H17O2, charge -1, SMILES CC(C)CCCC(C)C(=O)[O-]

The same reaction in each source database:
- Rhea 59952: 2,6-dimethylheptanoyl-CoA + H2O = 2,6-dimethylheptanoate + CoA + H(+)
